FNBP1 (formin binding protein 1)
Signalling relations curated in SPIKE. Organism: Homo sapiens.

Upstream: MYC inhibits (-) FNBP1 by transcription regulation. MYC putative target genes [Zeller 2006, PMID 17093053]
Interacts with: DNM1 (Y2H) [PMID 15252009, 17145710]; FNBP1 (IP) [PMID 15252009]; FNBP1 (IP) [PMID 15252009]; DNM3 (Y2H) [PMID 15252009, 17145710]; TRIP10 [PMID 18329367]; DNM2 (Y2H) [PMID 15252009, 17145710]; SNX2 (Y2H) [PMID 17145710]; TNKS (Y2H) [PMID 14596906, 17145710]; GABARAP [PMID 20562859]